PC (Homo sapiens): relations recorded in PathBank
These relations were computed from reaction records, so a cited paper may support only one of the underlying steps.

PC catalyses a step that follows the step catalysed by ALDH6A1; CA1; CTH; MPST [PMID 3526995, 4826475, 9585002, 10229653, 10506943, 12437512 and 27 more]; NAGK; NME6; NPL; NT5C; SDS.
PC catalyses a step that precedes the step catalysed by GUK1; NME6; NT5C; TYMP.